Reaction: 5,4'-Dihydroxy-3-O-methoxystilbene (MNXM166519) + O2 (MNXM735438) + NADPH (MNXM738702) = Trihydroxy-3-O-methoxystilbene (MNXM169298) + NADP(+) (MNXM5) + H2O (WATER)
Not balanced or not checked.
Compounds:
- 5,4'-Dihydroxy-3-O-methoxystilbene (MNXM166519; sabiorkM:22720)
- O2 (MNXM735438; chebi:15379), O2, charge 0, SMILES O=O
- NADPH (MNXM738702; chebi:57783), C21H26N7O17P3, charge -4, SMILES NC(=O)C1=CN([C@@H]2O[C@H](COP(=O)([O-])OP(=O)([O-])OC[C@H]3O[C@@H](N4C=NC5=C4N=CN=C5N)[C@H](OP(=O)([O-])[O-])[C@@H]3O)[C@@H](O)[C@H]2O)C=CC1
- Trihydroxy-3-O-methoxystilbene (MNXM169298; sabiorkM:22738)
- NADP(+) (MNXM5; chebi:58349), C21H25N7O17P3, charge -3, SMILES NC(=O)C1=CC=C[N+]([C@@H]2O[C@H](COP(=O)([O-])OP(=O)([O-])OC[C@H]3O[C@@H](N4C=NC5=C4N=CN=C5N)[C@H](OP(=O)([O-])[O-])[C@@H]3O)[C@@H](O)[C@H]2O)=C1
- H2O (WATER; mnx:WATER), H2O, charge 0, SMILES [H]O[H]

The same reaction in each source database:
- SABIO-RK: H+ + NADPH + O2 + 5,4'-Dihydroxy-3-O-methoxystilbene = H2O + NADP+ + Trihydroxy-3-O-methoxystilbene

Names: taurochenodeoxycholate 6alpha-hydroxylase
EC numbers: 1.14.14.57 (taurochenodeoxycholate 6alpha-hydroxylase)
Source identifiers: SABIO-RK 7349
MetaNetX MNXR133392
